Ortholog: abhydrolase domain-containing protein 13
KEGG ortholog K24083
Symbol: ABHD13
EC: 3.-.-.-

Functional classification
* KEGG Orthology (KO) > Brite Hierarchies > Protein families: metabolism > Peptidases and inhibitors
* Peptidases and inhibitors > Serine peptidases > Family S9: prolyl oligopeptidase family

Genes in model organisms
* Homo sapiens (human): ABHD13
* Mus musculus (house mouse): Abhd13
* Drosophila melanogaster (fruit fly): Bem46
* Saccharomyces cerevisiae (budding yeast): YNL320W
* Arabidopsis thaliana (thale cress): WAV2
* Rattus norvegicus (rat): Abhd13
* Danio rerio (zebrafish): abhd13
* Schizosaccharomyces pombe (fission yeast): bem46
* Oryza sativa japonica (Japanese rice): 4343867

Cross-references
* COG: COG1073

References
* Yokoi N et al. Identification of PSD-95 Depalmitoylating Enzymes. J Neurosci 36:6431-44 (2016) doi:10.1523/JNEUROSCI.0419-16.2016
